(E)-3-((((6-(2-carboxyethenyl)-5-((8-(4-methoxyphenyl)octyl)oxy)-2-pyridinyl)methyl)thio)methyl)benzoic acid
organism not stated, Comparative Toxicogenomics Database, MeSH C083427

(E)-3-((((6-(2-carboxyethenyl)-5-((8-(4-methoxyphenyl)octyl)oxy)-2-pyridinyl)methyl)thio)methyl)benzoic acid results in decreased activity of protein:
- ALOX5 (PMID 10477044)

(E)-3-((((6-(2-carboxyethenyl)-5-((8-(4-methoxyphenyl)octyl)oxy)-2-pyridinyl)methyl)thio)methyl)benzoic acid binds to protein:
- CYSLTR1 (PMID 10477044)
